Possible Homo sapiens genes, matched automatically to the figure's text: CAPS, NDP, PNP

Caption: The proposed catalytic steps leading to the synthesis of the MTX motif and its transfer onto the mannoside caps of M. tuberculosis ManLAM are represented. The identity of the translocase involved in the translocation of DP-MTX from the cytoplasmic to the periplasmic side of the inner membrane and the precise nature of the nucleotide-MTX donor used by MtxS in the formation of DP-MTX are not known.
Paper: Biosynthesis of the methylthioxylose capping motif of lipoarabinomannan in Mycobacterium tuberculosis. Shiva kumar Angala, et al. ACS Chem Biol. ;12(3):682-691. PMC5357196, F3
Pathway figure: Biosynthesis of the methylthioxylose capping motif of lipoarabinomannan in Mycobacterium tuberculosis
